Csk (c-src tyrosine kinase)
Mus musculus, PhosphoSitePlus regulatory sites

Protein type: EC 2.7.10.2; KINASE; Kinase, protein; Protein kinase, TK; Protein kinase, tyrosine (non-receptor)
UniProt: P41241

Modified sites with a known effect (2):
- Y18 phosphorylation: GTECIAKyNFHGTAE | domain SH3_1 | function: protein degradation; ubiquitination; phosphorylation; enzymatic activity, induced | process: carcinogenesis, induced | note: regulates LCK phosphorylation and activity | PMID 36376335
- S284 phosphorylation: YLRSRGRsVLGGDCL | domain PK_Tyr_Ser-Thr | function: phosphorylation; enzymatic activity, induced | process: signaling pathway regulation | note: induces phosphorylation of Lyn, regulates BCR signaling | PMID 31011187
